Curated chemical-gene interactions, Comparative Toxicogenomics Database
Organism: Homo sapiens

The compound results in increased expression of protein:
- HIF1A, TNF, VEGFA (PMID 23840602)

Effects on cell and tissue processes:
- the compound results in increased positive regulation of hypoxia-inducible factor-1alpha signaling pathway, in Monocytes, Cell Line, Tumor (PMID 23840602)
- the compound results in increased positive regulation of reactive oxygen species biosynthetic process, in Monocytes, Cell Line, Tumor (PMID 23840602)

Compound: cobalt-nickel-chromium-molybdenum alloy (MeSH C491689)
